Type: synthetic organic

Targets:
Rev-Erb-α [NR1D1] (agonist; pIC50 6.2; human; PMID 22460951)
Rev-Erb-β [NR1D2] (agonist; pIC50 6.1; human; PMID 22460951)

Ligand: SR9009